KICSTOR complex
Organism: Homo sapiens
Complex Portal accession: CPX-6229

Key regulator of the amino acid-sensing branch of the mTORC1 signaling pathway. It recruits the GATOR1 complex (CPX-6226) to the lysosomal membranes and allows its interaction with GATOR2 (CPX-6227) and the RAG GTPases. Negatively regulates mTORC1 (CPX-503) signaling in absence of amino acids. Probably also involved in the regulation of mTORC1 by glucose.

Gene Ontology: KICSTOR complex (GO:0140007); lysosomal membrane (GO:0005765); negative regulation of TORC1 signaling (GO:1904262)

Components:
- SZT2 (KICSTOR complex protein SZT2, UniProt Q5T011)
- ITFG2 (KICSTOR complex protein ITFG2, UniProt Q969R8)
- KICS2 (KICSTOR subunit 2, UniProt Q96MD2)
- KPTN (KICSTOR complex protein kaptin, UniProt Q9Y664)

Reactome: R-HSA-9638241
hu.MAP: huMAP3_07402.1
Evidence: biological system reconstruction evidence based on inference from background scientific knowledge used in manual assertion (ECO:0005547)
References: PMID 28199306